MNXR184688: reaction in the MetaNetX namespace

Reaction: 2 2'-palmitoyl/stearoyl-2-O-sulfo-alpha,alpha-trehalose (MNXM164076) + CPD-18716 (MNXM744321) = 3 CPD-18714 (MNXM744191)
Not balanced or not checked.
Compounds:
- 2'-palmitoyl/stearoyl-2-O-sulfo-alpha,alpha-trehalose (MNXM164076; metacycM:CPD-18715), C27H48O15S*, charge -1, SMILES [*]CCCCCCCCCCCCCCC(=O)O[C@H]1[C@@H](O[C@H]2O[C@H](CO)[C@@H](O)[C@H](O)[C@H]2OS(=O)(=O)[O-])O[C@H](CO)[C@@H](O)[C@@H]1O
- CPD-18716 (MNXM744321; seedM:cpd36929), C105H186O18S*13, charge -1, SMILES [*]CCCCCCCCCCCCCCC(=O)O[C@H]1[C@@H](O[C@H]2O[C@H](COC(=O)[C@@H](C)C[C@@H](C)C[C@@H](C)C[C@@H](C)C[C@@H](C)C[C@@H](C)C[C@@H](C)[C@H]([*])[C@@H]([*])[C@H]([*])CC[*])[C@@H](O)[C@H](O)[C@H]2OS(=O)(=O)[O-])O[C@H](COC(=O)[C@@H](C)C[C@@H](C)C[C@@H](C)C[C@@H](C)C[C@@H](C)C[C@@H](C)C[C@@H](C)[C@H]([*])[C@@H]([*])[C@H]([*])CC[*])[C@@H](O)[C@@H]1OC(=O)[C@@H](C)C[C@@H](C)C[C@@H](C)C[C@@H](C)C[C@@H](C)C[C@@H](C)C[C@@H](C)[C@H]([*])[C@@H]([*])[C@H]([*])CC[*]
- CPD-18714 (MNXM744191; seedM:cpd36232), C53H94O16S*5, charge -1, SMILES [*]CCCCCCCCCCCCCCC(=O)O[C@H]1[C@@H](O[C@H]2O[C@H](CO)[C@@H](O)[C@H](O)[C@H]2OS(=O)(=O)[O-])O[C@H](CO)[C@@H](O)[C@@H]1OC(=O)[C@@H](C)C[C@@H](C)C[C@@H](C)C[C@@H](C)C[C@@H](C)C[C@@H](C)C[C@@H](C)[C@H]([*])[C@@H]([*])[C@H]([*])CC[*]

The same reaction in each source database:
- ModelSEED rxn42583: 3 CPD-18714 = CPD-18716 + 2 CPD-18715
